Organism: Lactobacillaceae
Source: RegPrecise 3
Regulator type: Transcription factor
Genomes: Pediococcus pentosaceus ATCC 25745 (2 genes); Lactobacillus brevis ATCC 367 (2 genes); Lactobacillus rhamnosus GG (2 genes)
Most common sites: ATATGAATATGTTATCATAT, ATATGATAACATATTCATAT, ATATGAATATGATAACATAT, ATATGTTGAAAATAACATAT, ATATGTTATTTTCAACATAT, ATATGTTATCATATTCATAT

Regulated gene orthologs, most conserved first:
- czcR2 (Cobalt-zinc-cadmium resistance transcriptional regulator CzcR1, ArsR family): 3 of 3 genomes (PEPE_0028, LVIS_0395, LGG_02418)
- cadD2 (Predicted permease, cadmium resistance protein): 2 of 3 genomes (PEPE_0029, LVIS_0396)
- czcX (Predicted cobalt-zinc-cadmium resistance protein): 1 of 3 genomes (LGG_02417)

Regulog: CzcR2 - Lactobacillaceae
Biological process: Zinc resistance; Cobalt resistance; Cadmium resistance
Regulator family: ArsR
